alpha-Linolenic acid metabolism in an organism that the file does not name
Subsystem of Published model mus_musculus, a genome-scale metabolic model of an organism that the file does not name. It holds 8 reactions.
The model file names no subsystems; reactions are grouped by the subsystem or pathway that their identifiers have in BiGG, VMH, KEGG or MetaCyc, so a group may be only a fragment of its pathway.

reaction | equation | compartment | EC | gene rule | PMID
R07859: rxn07649 | H2O + Phosphatidylcholine -> 1-Acyl-sn-glycero-3-phosphocholine + (9Z,12Z,15Z)-Octadecatrienoic acid | cytosol | - | - | -
R07861: rxn07651 | Oxygen + Reduced acceptor + (9Z,12Z,15Z)-Octadecatrienoic acid -> 2 H2O + Acceptor + Stearidonic acid | cytosol | - | - | -
R07888: rxn07678 | OPC8-CoA -> FADH2 + trans-2-Enoyl-OPC8-CoA | cytosol | - | - | -
R07891: rxn07681 | 3-Oxo-OPC8-CoA -> Acetyl-CoA + OPC6-CoA | cytosol | - | - | -
R07892: rxn07682 | OPC6-CoA -> FADH2 + trans-2-Enoyl-OPC6-CoA | cytosol | - | - | -
R07895: rxn07685 | 3-Oxo-OPC6-CoA -> Acetyl-CoA + OPC4-CoA | cytosol | - | - | -
R07896: rxn07686 | OPC4-CoA -> FADH2 + trans-2-Enoyl-OPC4-CoA | cytosol | - | - | -
R07899: rxn07689 | 3-Oxo-OPC4-CoA -> Acetyl-CoA + (+)-7-Isojasmonic acid CoA | cytosol | - | - | -